Organism: Talaromyces stipitatus (strain ATCC 10500 / CBS 375.48 / QM 6759 / NRRL 1006) (Penicillium stipitatum)

Sub-pathway: L-ornithine and N-acetyl-L-glutamate from L-glutamate and N(2)-acetyl-L-ornithine (cyclic)
Step 1 of 1: Arginine biosynthesis bifunctional protein ArgJ, mitochondrial, gene TSTA_118750, UniProt B8M9V7, EC 2.3.1.35, 2.3.1.1
  N(2)-acetyl-L-ornithine + L-glutamate = N-acetyl-L-glutamate + L-ornithine [RHEA:15349]
  L-glutamate + acetyl-CoA = N-acetyl-L-glutamate + CoA + H(+) [RHEA:24292]
  Location: Mitochondrion matrix
  Evidence for the pathway: by sequence model

Sub-pathway: N(2)-acetyl-L-ornithine from L-glutamate
Step 1 of 4: Arginine biosynthesis bifunctional protein ArgJ, mitochondrial, gene TSTA_118750, UniProt B8M9V7, EC 2.3.1.35, 2.3.1.1
  N(2)-acetyl-L-ornithine + L-glutamate = N-acetyl-L-glutamate + L-ornithine [RHEA:15349]
  L-glutamate + acetyl-CoA = N-acetyl-L-glutamate + CoA + H(+) [RHEA:24292]
  Location: Mitochondrion matrix
  Function: Catalyzes two activities which are involved in the cyclic version of arginine biosynthesis: the synthesis of acetylglutamate from glutamate and acetyl-CoA, and of ornithine by transacetylation between acetylornithine and glutamate.
  Evidence for the pathway: by sequence model
Step 1 of 4: Amino-acid acetyltransferase, mitochondrial, gene arg2, UniProt B8M3T8, EC 2.3.1.1
  L-glutamate + acetyl-CoA = N-acetyl-L-glutamate + CoA + H(+) [RHEA:24292]
  Location: Mitochondrion

Pathway: L-arginine biosynthesis (amino-acid biosynthesis) in Talaromyces stipitatus (strain ATCC 10500 / CBS 375.48 / QM 6759 / NRRL 1006) (Penicillium stipitatum).
